Organism: Homo sapiens
Type: enzyme
EC: 1.11.1.24
Location: Secreted
General function: Involved in glutathione peroxidase activity
Specific function: Protects cells and enzymes from oxidative damage, by catalyzing the reduction of hydrogen peroxide, lipid peroxides and organic hydroperoxide, by glutathione. May constitute a glutathione peroxidase-like protective system against peroxide damage in sperm membrane lipids.
Domains: GSHPx (PF00255)

Reactions:
reaction R00274 (experimental data)
reaction R07034 (experimental data)
reaction R07035 (experimental data)

Pathways:
Arachidonic acid metabolism (map00590); Glutathione metabolism (map00480)

Associated metabolites:
Glutathione (PMID 17531267); 5(S)-Hydroperoxyeicosatetraenoic acid; Selenium; Water; Hydrogen peroxide; Oxidized glutathione; 15-HETE; 15(S)-HPETE; 5-HETE; 5-HPETE

Gene Ontology:
Biological process: lipid metabolic process; response to oxidative stress
Cellular component: extracellular region
Function: antioxidant activity; peroxidase activity; glutathione peroxidase activity
Molecular function: glutathione peroxidase activity
Process: metabolic process; oxidation reduction; response to stimulus; response to stress; response to oxidative stress

References:
PMID 14574404, PMID 9639555

Protein: Epididymal secretory glutathione peroxidase (gene GPX5, UniProt O75715, HMDBP00810, locus 6p22.1); also called EGLP, Epididymis-specific glutathione peroxidase-like protein, GPx-5, GSHPx-5, Glutathione peroxidase 5